gentisate degradation I (MetaCyc pathway; reactions matched in BKMS-react)

1. 3-Maleylpyruvate = 3-fumarylpyruvate
   enzyme: maleylacetoacetate isomerase (EC 5.2.1.2) [Homo sapiens GSTZ1; Mus musculus Gstz1]; maleylpyruvate isomerase (EC 5.2.1.4)
   note: natural substrates
   ids: KEGG R03868; MetaCyc MALEYLPYRUVATE-ISOMERASE-RXN; BRENDA BR213
2. 2,5-dihydroxybenzoate + O2 = maleylpyruvate
   enzyme: gentisate 1,2-dioxygenase (EC 1.13.11.4); 5-aminosalicylate 1,2-dioxygenase (EC 1.13.11.86)
   note: natural substrates
   ids: KEGG R02656; MetaCyc GENTISATE-12-DIOXYGENASE-RXN; SABIO-RK 2552; BRENDA BR36757
3. 3-fumarylpyruvate + H2O = fumarate + pyruvate
   enzyme:  (EC 3.7.1); 3-fumarylpyruvate hydrolase (EC 3.7.1.20); acylpyruvate hydrolase (EC 3.7.1.5) [Homo sapiens FAHD1; Mus musculus Fahd1]; oxaloacetate decarboxylase (EC 4.1.1.112) [Homo sapiens FAHD1; Mus musculus Fahd1; Saccharomyces cerevisiae S288C YER010C; Escherichia coli K-12 eda; Arabidopsis thaliana At3g02770, At5g16450, At5g56260; Bacillus subtilis subsp. subtilis str. 168 yisK]
   note: natural substrates
   ids: KEGG R01085; MetaCyc RXN-10445,RXN-13372; BRENDA BR50325
Gene names in square brackets are Swiss-Prot proteins with that EC number.